An enzyme

## Reaction
* L-3,5,3'-triiodothyronine + 2-oxoglutarate = 3-[4-(4-hydroxy-3-iodophenoxy)-3,5-diiodophenyl]-2-oxopropanoate + L-glutamate

## Reactions in KEGG
* Triiodothyronine + 2-Oxoglutarate <=> 3,5,3'-Triiodothyropyruvate + L-Glutamate (R03952)

## Substrates
* L-3,5,3'-triiodothyronine; 2-oxoglutarate

## Products
* 3-[4-(4-hydroxy-3-iodophenoxy)-3,5-diiodophenyl]-2-oxopropanoate; L-glutamate

Name of this enzyme: thyroid-hormone transaminase
EC 2.6.1.26
Class: Transferases > Transferring nitrogenous groups > Transaminases
Systematic name: L-3,5,3'-triiodothyronine:2-oxoglutarate aminotransferase
Also called: 3,5-dinitrotyrosine transaminase; thyroid hormone aminotransferase

## Comment
* A pyridoxal-phosphate protein. Acts on monoiodotyrosine, diiodotyrosine, triiodothyronine, thyroxine and dinitrotyrosine (unlike EC 2.6.1.24 diiodotyrosine transaminase, which does not act on dinitrotyrosine). Pyruvate or oxaloacetate can act as acceptors.

## History
* EC 2.6.1.26 created 1972

## References
* Soffer RL et al. L-Triiodothyronine aminotransferase. J Biol Chem 248:1224-30 (1973) PMID:4686924
